Causal activity model. Organism: Mus musculus.

1. activity of Kif3a [mutant phenotype: PMID 29891944]
   is causally upstream of or within step 2 (cilium movement) [mutant phenotype: PMID 29891944]
2. cilium movement
   occurs in: ependymal cell [PMID 29891944]
   part of: actin cytoskeleton organization (occurs in basal body patch (part of apical part of cell (part of ependymal cell))) [PMID 29891944]
3. activity of Ift88 [mutant phenotype: PMID 29891944]
   is causally upstream of or within step 4 (cilium movement) [mutant phenotype: PMID 29891944]
4. cilium movement
   occurs in: ependymal cell [PMID 29891944]
   part of: actin cytoskeleton organization (occurs in basal body patch (part of apical part of cell (part of ependymal cell))) [PMID 29891944]
5. activity of Hydin [mutant phenotype: PMID 29891944]
   is causally upstream of or within step 6 (cilium movement) [mutant phenotype: PMID 29891944]
6. cilium movement
   occurs in: ependymal cell [PMID 29891944]
   part of: actin cytoskeleton organization (occurs in basal body patch (part of apical part of cell (part of ependymal cell))) [PMID 29891944]
7. activity of Dnaaf11 [mutant phenotype: PMID 29891944]
   is causally upstream of or within step 8 (cilium movement) [mutant phenotype: PMID 29891944]
8. cilium movement
   occurs in: ependymal cell [PMID 29891944]
   part of: actin cytoskeleton organization (occurs in basal body patch (part of apical part of cell (part of ependymal cell))) [PMID 29891944]
9. activity of Cobl [mutant phenotype: PMID 29891944]
   is causally upstream of or within step 10 (actin cytoskeleton organization) [mutant phenotype: PMID 29891944]
10. actin cytoskeleton organization
   occurs in: basal body patch [PMID 29891944]; apical part of cell [PMID 29891944]; ependymal cell [PMID 29891944]
Other statements:
- Actg1 (located in basal body patch (part of actin cytoskeleton; part of apical part of cell; part of ependymal cell)) [direct assay: PMID 29891944]
- Akap9 (located in ciliary basal body (part of subapical part of cell; part of ependymal cell; part of 9+2 motile cilium)) [direct assay: PMID 29891944]
- Cep164 (part of ciliary transition fiber (located in 9+2 motile cilium (part of apical part of cell; part of ependymal cell))) [direct assay: PMID 29891944]
- Cetn2 (located in ciliary basal body (part of apical part of cell; part of ependymal cell; part of 9+2 motile cilium)) [direct assay: PMID 29891944]
- Crocc (located in ciliary rootlet (part of subapical part of cell; part of 9+2 motile cilium; part of ependymal cell)) [direct assay: PMID 29891944]

Gene products: Actg1, Akap9, Cep164, Cetn2, Cobl, Crocc, Dnaaf11, Hydin, Ift88, Kif3a

Model: Ependymal cilia beating induces an actin network to protect centrioles against shear stress - PMID:29891944 - KRC